Carm1, coactivator-associated arginine methyltransferase 1 (Rattus norvegicus)

Lipid-related gene in the LIPID MAPS Proteome Database (LMP013496). Gene ID 363026. UniProt Q4AE70.

Synonyms: Prmt4;
Alternate names: histone-arginine methyltransferase CARM1; protein arginine N-methyltransferase 4; coactivator-associated arginine methyltransferase 1 variant 5;
Map Location: 8q13
EC Number: 2.1.1.-
Catalytic Activity: S-adenosyl-L-methionine + arginine-[histone] = S-adenosyl-L-homocysteine + N(omega)-methyl-arginine-[histone].
Enzyme Regulation: Methylation of H3R17 (H3R17me) by CARM1 is stimulated by preacetylation of H3 'Lys-18' (H3K18ac) H3 'Lys-23' (H3K23ac) by EP300 and blocked by citrullination of H3 'Arg-17' (H3R17ci) by PADI4
Function: Isoform 3 specifically affects pre-mRNA splicing. This activity is independent from methyltransferase activity
Function: Methylates (mono- and asymmetric dimethylation) the guanidino nitrogens of arginyl residues in several proteins involved in DNA packaging, transcription regulation, pre-mRNA splicing, and mRNA stability. Recruited to promoters upon gene activation together with histone acetyltransferases from EP300/P300 and p160 families, methylates histone H3 at 'Arg-17' (H3R17me), forming mainly asymmetric dimethylarginine (H3R17me2a), leading to activates transcription via chromatin remodeling. During nuclear hormone receptor activation and TCF7L2/TCF4 activation, acts synergically with EP300/P300 and either one of the p160 histone acetyltransferases NCOA1/SRC1, NCOA2/GRIP1 and NCOA3/ACTR or CTNNB1/beta-catenin to activate transcription. During myogenic transcriptional activation, acts together with NCOA3/ACTR as a coactivator for MEF2C. During monocyte inflammatory stimulation, acts together with EP300/P300 as a coactivator for NF-kappa-B. Acts as coactivator for PPARG, promotes adipocyte differentiation and the accumulation of brown fat tissue. Plays a role in the regulation of pre-mRNA alternative splicing by methylation of splicing factors. Also seems to be involved in p53/TP53 transcriptional activation. Methylates EP300/P300, both at 'Arg-2142', which may loosen its interaction with NCOA2/GRIP1, and at 'Arg-580' and 'Arg-604' in the KIX domain, which impairs its interaction with CREB and inhibits CREB- dependent transcriptional activation. Also methylates arginine residues in RNA-binding proteins PABPC1, ELAVL1 and ELAV4, which may affect their mRNA-stabilizing properties and the half-life of their target mRNAs
Ptm: Auto-methylated on Arg-551. Methylation enhances transcription coactivator activity. Methylation is required for its role in the regulation of pre-mRNA alternative splicing (By similarity)
Ptm: Phosphorylation at Ser-217 interferes with S-adenosyl-L- methionine binding and strongly reduces methyltransferase activity. Phosphorylation at Ser-217 is strongly increased during mitosis, and decreases rapidly to a very low, basal level after entry into the G1 phase of the cell cycle. Phosphorylation at Ser- 217 may promote location in the cytosol (By similarity)
Similarity: Belongs to the class I-like SAM-binding methyltransferase superfamily. Protein arginine N- methyltransferase family
Similarity: Contains 1 SAM-dependent MTase PRMT-type domain
Subcellular Location: Nucleus . Cytoplasm . Note=Mainly nuclear during the G1, S and G2 phases of the cell cycle. Cytoplasmic during mitosis, after breakup of the nuclear membrane (By similarity)
Subunit: Homodimer (Probable). Interacts with NR1H4. Interacts with the C-terminus of NCOA2/GRIP1, NCO3/ACTR and NCOA1/SRC1. Part of a complex consisting of CARM1, EP300/P300 and NCOA2/GRIP1. Interacts with FLII, TP53, myogenic factor MEF2, EP300/P300, TRIM24, CREBBP and CTNNB1. Identified in a complex containing CARM1, TRIM24 and NCOA2/GRIP1. Interacts with NCOA3/SRC3. Interacts with RELA (By similarity). Interacts with SNRPC. {ECO:0000250, ECO:0000269 PubMed:15944154, ECO:0000269 PubMed:17882262, ECO:0000305}.
Tissue Specificity: Isoform 1 is expressed at low levels in brain, liver and testis. Isoform 2 is highly expressed in brain, liver, skeletal muscle and testis. Isoform 3 is highly expressed in spleen, liver and kidney. Isoform 4 is expressed in spleen, liver and kidney
Reactome pathways: Activation of gene expression by SREBF (SREBP); BMAL1:CLOCK,NPAS2 activates circadian gene expression; Chromatin modifying enzymes; Chromatin organization; Circadian Clock; Developmental Biology; Fatty acid, triacylglycerol, and ketone body metabolism; Gene Expression; Generic Transcription Pathway; Metabolism; Metabolism of lipids and lipoproteins; Mitochondrial biogenesis; Organelle biogenesis and maintenance; PPARA activates gene expression; Regulation of cholesterol biosynthesis by SREBP (SREBF); Regulation of lipid metabolism by Peroxisome proliferator-activated receptor alpha (PPARalpha); REV-ERBA represses gene expression; RMTs methylate histone arginines; RORA activates circadian gene expression; Transcriptional activation of mitochondrial biogenesis; Transcriptional regulation of white adipocyte differentiation; YAP1- and WWTR1 (TAZ)-stimulated gene expression
GO function: histone-arginine N-methyltransferase activity (IBA); histone methyltransferase activity (ISS); histone methyltransferase activity (H3-R17 specific) (ISS); ligand-dependent nuclear receptor transcription coactivator activity (ISS); lysine-acetylated histone binding (ISS); protein-arginine N-methyltransferase activity (ISS); protein-arginine omega-N asymmetric methyltransferase activity (ISS); transcription coactivator activity (ISS); transcription regulatory region DNA binding (ISS)
GO process: endochondral bone morphogenesis (IEA); histone arginine methylation (ISS); histone H3-R17 methylation (ISS); histone H3-R2 methylation (IEA); intracellular estrogen receptor signaling pathway (IEA); mRNA processing (IEA); negative regulation of protein binding (IEA); pathogenesis (IEA); peptidyl-arginine methylation, to asymmetrical-dimethyl arginine (IBA); positive regulation of cell proliferation (IMP); positive regulation of fat cell differentiation (ISS); regulation of growth plate cartilage chondrocyte proliferation (IEA); regulation of intracellular estrogen receptor signaling pathway (ISS); regulation of transcription, DNA-templated (IBA); response to cAMP (IDA); RNA splicing (IEA); transcription, DNA-templated (IEA)
GO component: cytoplasm (IDA); cytosol (ISS); nucleus (IDA)
Domains: Histone-arginine methyltransferase CARM1, N-terminal; Protein arginine N-methyltransferase; S-adenosyl-L-methionine-dependent methyltransferase